Data on one enzyme class from the literature (BRENDA)

Natural substrates and products:
- alpha-D-fructofuranose-beta-D-fructofuranose 2',1:2,3'-dianhydride + H2O <=> inulobiose; Pseudarthrobacter chlorophenolicus [Yu 2018]
- alpha-D-fructofuranose-beta-D-fructofuranose 2',1:2,3'-dianhydride + H2O <=> inulobiose (highest activity); Arthrobacter sp. H65-7 [Sakurai 1997]
- alpha-D-fructofuranose-beta-D-fructofuranose-1,2':2,3'-dianhydride + H2O <=> inulobiose; Paenarthrobacter ureafaciens, Paenarthrobacter ureafaciens ATCC 21124 [Neubauer 2000]
- D-fructose + H2O -> ? (very low activity); Arthrobacter sp. H65-7 [Sakurai 1997]
- inulin + H2O -> ? (high activity); Arthrobacter sp. H65-7 [Sakurai 1997]
- inulobiose <=> alpha-D-fructofuranose-beta-D-fructofuranose 2',1:2,3'-dianhydride + H2O; Pseudarthrobacter chlorophenolicus, Arthrobacter sp. H65-7 [Yu 2018, Saito 2003]
- inulobiose <=> alpha-D-fructofuranose-beta-D-fructofuranose 2',1:2,3'-dianhydride + H2O (low activity); Arthrobacter sp. H65-7 [Sakurai 1997]
- inulobiose <=> alpha-D-fructofuranose-beta-D-fructofuranose-1,2':2,3'-dianhydride + H2O; Paenarthrobacter ureafaciens, Paenarthrobacter ureafaciens ATCC 21124 [Neubauer 2000]
- levan + H2O -> ? (very low activity); Arthrobacter sp. H65-7 [Sakurai 1997]

Substrates and products:
- no activity with di-D-fructofuranose 6,2' : 2,6'-dianhydride, levanbiose, xylan, starch, cellulose, raffinose, sucrose, maltose, lactose, cellobiose, D-glucose, D-xylose, glycerol, and acetate; Arthrobacter sp. H65-7 [Sakurai 1997]
- the enzyme is also capable of converting inulin to alpha-D-fructofuranose-beta-D-fructofuranose 2',1:2,3'-dianhydride (inulin fructotransferase activity); Pseudarthrobacter chlorophenolicus [Yu 2018]

Inhibitors (-):
- difructoseanhydride III (inulobiose formation is slightly inhibited at difructoseanhydride concentrations of more than 75-100g/l (0.23-0.31 M)); Paenarthrobacter ureafaciens [Neubauer 2000]

KM:
- 12.5 mM for alpha-D-fructofuranose-beta-D-fructofuranose 2',1:2,3'-dianhydride (at pH 6.0 and 45°C); Arthrobacter sp. H65-7 [Sakurai 1997]
- 121.3 mM for alpha-D-fructofuranose-beta-D-fructofuranose 2',1:2,3'-dianhydride (wild type enzyme, at pH 6.5 and 55°C); Pseudarthrobacter chlorophenolicus [Yu 2018]
- 22 mM for Inulobiose (at pH 5.5 and 60°C); Paenarthrobacter ureafaciens [Neubauer 2000]
- 30.9 mM for Inulobiose (at pH 6.0 and 45°C); Arthrobacter sp. H65-7 [Sakurai 1997]
- 31 mM for alpha-D-fructofuranose-beta-D-fructofuranose-1,2':2,3'-dianhydride (at pH 5.5 and 60°C); Paenarthrobacter ureafaciens [Neubauer 2000]
- 98.06 mM for alpha-D-fructofuranose-beta-D-fructofuranose 2',1:2,3'-dianhydride (mutant enzyme C387A, at pH 6.5 and 55°C); Pseudarthrobacter chlorophenolicus [Yu 2018]

kcat/KM:
- 4.61 mM-1 s-1 for alpha-D-fructofuranose-beta-D-fructofuranose 2',1:2,3'-dianhydride (wild type enzyme, at pH 6.5 and 55°C); Pseudarthrobacter chlorophenolicus [Yu 2018]
- 8.59 mM-1 s-1 for alpha-D-fructofuranose-beta-D-fructofuranose 2',1:2,3'-dianhydride (mutant enzyme C387A, at pH 6.5 and 55°C); Pseudarthrobacter chlorophenolicus [Yu 2018]

Specific activity:
- 0.53 µmol/min/mg (cell-free extract, at pH 6.0 and 45°C); Arthrobacter sp. H65-7 [Sakurai 1997]
- 10.45 µmol/min/mg (mutant enzyme S84A, with alpha-D-fructofuranose-beta-D-fructofuranose 2',1:2,3'-dianhydride as substrate, at pH 6.5 and 55°C); Pseudarthrobacter chlorophenolicus [Yu 2018]
- 101.25 µmol/min/mg (wild type enzyme with alpha-D-fructofuranose-beta-D-fructofuranose 2',1:2,3'-dianhydride as substrate, at pH 6.5 and 55°C); Pseudarthrobacter chlorophenolicus [Yu 2018]
- 14.93 µmol/min/mg (mutant enzyme I85A, with alpha-D-fructofuranose-beta-D-fructofuranose 2',1:2,3'-dianhydride as substrate, at pH 6.5 and 55°C); Pseudarthrobacter chlorophenolicus [Yu 2018]
- 17.87 µmol/min/mg (mutant enzyme F256A, with alpha-D-fructofuranose-beta-D-fructofuranose 2',1:2,3'-dianhydride as substrate, at pH 6.5 and 55°C); Pseudarthrobacter chlorophenolicus [Yu 2018]
- 187.51 µmol/min/mg (mutant enzyme C387A, with alpha-D-fructofuranose-beta-D-fructofuranose 2',1:2,3'-dianhydride as substrate, at pH 6.5 and 55°C); Pseudarthrobacter chlorophenolicus [Yu 2018]
- 19.2 µmol/min/mg (purified enzyme, at pH 6.0 and 45°C); Arthrobacter sp. H65-7 [Sakurai 1997]
- 5.17 µmol/min/mg (mutant enzyme W309F, with alpha-D-fructofuranose-beta-D-fructofuranose 2',1:2,3'-dianhydride as substrate, at pH 6.5 and 55°C); Pseudarthrobacter chlorophenolicus [Yu 2018]
- 67.72 µmol/min/mg (mutant enzyme F207A, with alpha-D-fructofuranose-beta-D-fructofuranose 2',1:2,3'-dianhydride as substrate, at pH 6.5 and 55°C); Pseudarthrobacter chlorophenolicus [Yu 2018]
- 8.19 µmol/min/mg (mutant enzyme Y163A, with alpha-D-fructofuranose-beta-D-fructofuranose 2',1:2,3'-dianhydride as substrate, at pH 6.5 and 55°C); Pseudarthrobacter chlorophenolicus [Yu 2018]
- 8.71 µmol/min/mg (mutant enzyme F80A, with alpha-D-fructofuranose-beta-D-fructofuranose 2',1:2,3'-dianhydride as substrate, at pH 6.5 and 55°C); Pseudarthrobacter chlorophenolicus [Yu 2018]

Variants:
- C387A (the mutant shows about 1.85fold increased activity with D-fructofuranose 2',1:2,3'-dianhydride compared to the wild type enzyme); Pseudarthrobacter chlorophenolicus [Yu 2018]
- C387A/E210A (inactive); Pseudarthrobacter chlorophenolicus [Yu 2018]
- D177A (inactive); Pseudarthrobacter chlorophenolicus [Yu 2018]
- D177N (inactive); Pseudarthrobacter chlorophenolicus [Yu 2018]
- D199A (inactive); Pseudarthrobacter chlorophenolicus [Yu 2018]
- D199N (inactive); Pseudarthrobacter chlorophenolicus [Yu 2018]
- E210A (inactive); Pseudarthrobacter chlorophenolicus [Yu 2018]
- E210Q (inactive); Pseudarthrobacter chlorophenolicus [Yu 2018]
- E307A (inactive); Pseudarthrobacter chlorophenolicus [Yu 2018]
- F207A (the mutant shows 67.72% activity with D-fructofuranose 2',1:2,3'-dianhydride compared to the wild type enzyme); Pseudarthrobacter chlorophenolicus [Yu 2018]
- F256A (the mutant shows 17.65% activity with D-fructofuranose 2',1:2,3'-dianhydride compared to the wild type enzyme); Pseudarthrobacter chlorophenolicus [Yu 2018]
- F80A (the mutant shows 8.61% activity with D-fructofuranose 2',1:2,3'-dianhydride compared to the wild type enzyme); Pseudarthrobacter chlorophenolicus [Yu 2018]
- I85A (the mutant shows 14.75% activity with D-fructofuranose 2',1:2,3'-dianhydride compared to the wild type enzyme); Pseudarthrobacter chlorophenolicus [Yu 2018]
- Q222A (inactive); Pseudarthrobacter chlorophenolicus [Yu 2018]
- Q391A (inactive); Pseudarthrobacter chlorophenolicus [Yu 2018]
- R134A (inactive); Pseudarthrobacter chlorophenolicus [Yu 2018]
- R258A (inactive); Pseudarthrobacter chlorophenolicus [Yu 2018]
- W309F (the mutant shows 10.32% activity with D-fructofuranose 2',1:2,3'-dianhydride compared to the wild type enzyme); Pseudarthrobacter chlorophenolicus [Yu 2018]
- Y163A (the mutant shows 8.09% activity with D-fructofuranose 2',1:2,3'-dianhydride compared to the wild type enzyme); Pseudarthrobacter chlorophenolicus [Yu 2018]

Subunits:
- homodimer (2 * 61000, SDS-PAGE); Arthrobacter sp. H65-7 [Sakurai 1997]
- homotrimer (3 * 47000, SDS-PAGE); Pseudarthrobacter chlorophenolicus [Yu 2018]

Molecular weight:
- 125000 Da (gel filtration); Arthrobacter sp. H65-7 [Sakurai 1997]
- 139000 Da (gel filtration); Pseudarthrobacter chlorophenolicus [Yu 2018]

pH optimum:
- 6; Arthrobacter sp. H65-7 [Sakurai 1997]
- 6.5; Pseudarthrobacter chlorophenolicus, Paenarthrobacter ureafaciens [Yu 2018, Neubauer 2000]

pH range:
- 5.5-7 (more than 70% activity between pH 5.5 and 7.0); Pseudarthrobacter chlorophenolicus [Yu 2018]

Temperature optimum:
- 45 °C; Arthrobacter sp. H65-7 [Sakurai 1997]
- 55 °C; Pseudarthrobacter chlorophenolicus [Yu 2018]
- 60 °C; Paenarthrobacter ureafaciens [Neubauer 2000]

Temperature range:
- 30-80 °C (about 40% activity at 30°C, about 60% activity at 40°C, about 95% activity at 50°C, 100% activity at 55°C, about 95% activity at 60°C, about 50% activity at 65°C, about 40% activity at 70°C, about 30% activity at 80°C); Pseudarthrobacter chlorophenolicus [Yu 2018]

pH stability:
- 4.5-10 (more than 80% of the enzyme activity remains between pH 4.5 and 10.0 after 18 h incubation); Arthrobacter sp. H65-7 [Sakurai 1997]
- 5-9 (the enzyme shows high stability in the range of pH 5.0-9.0 retaining more than 80% activity after 24 h incubation); Paenarthrobacter ureafaciens [Neubauer 2000]

Thermal stability:
- 30-60 °C (the enzyme shows about 70% activity after 10 h at 30°C. The enzyme shows about 70% activity after 6 h at 40°C. The enzyme shows about 50% activity after 6 h at 50°C. The enzyme shows about 50% activity after 3 h at 60°C. The enzyme is inactive after 24 h incubation at 30-60°C); Paenarthrobacter ureafaciens [Neubauer 2000]
- 60-75 °C (the enzyme is stable up to 60°C with more than 80% of the enzyme activity remaining after 15 min. More than 80% of the activity is kept up to 75°C in the cell-free extracts); Arthrobacter sp. H65-7 [Sakurai 1997]

Stability:
- product formation can be enhanced by buffering with 0.1 M Na-borate/HCl buffer; Paenarthrobacter ureafaciens [Neubauer 2000]

Crystal structure:
- hanging drop vapor diffusion method, using 0.1 M sodium malonate (pH 4.2) and 10% (w/v) PEG 3350; Pseudarthrobacter chlorophenolicus [Yu 2018]

Cloning:
- expressed in Escherichia coli BL21(DE3) cells; Pseudarthrobacter chlorophenolicus [Yu 2018]
- expressed in Escherichia coli JM109 cells; Arthrobacter sp. H65-7 [Saito 2003]

Purification:
- ammonium sulfate precipitation and chromatographies on DEAE-Toyopearl 650M, butyl-Sepharose 4B, TSKgel G3000SW and Biophoresis III; Arthrobacter sp. H65-7 [Sakurai 1997]
- HiTrap Q Sepharose column chromatography and Superdex 200 gel filtration; Pseudarthrobacter chlorophenolicus [Yu 2018]

Enzyme: EC 4.2.1.178: difructose-dianhydride-III synthase.
MetaCyc pathways: inulin degradation
Protein:
- Pseudarthrobacter chlorophenolicus, Paenarthrobacter ureafaciens, Paenarthrobacter ureafaciens ATCC 21124, Arthrobacter sp. H65-7 [Yu 2018, Neubauer 2000, Sakurai 1997]
- Q76KU1; Arthrobacter sp. H65-7 [Saito 2003]
Names used:
- DFA III hydrolysis enzyme; Arthrobacter sp. H65-7 [Sakurai 1997]
- DFA IIIase; Arthrobacter sp. H65-7 [Sakurai 1997, Saito 2003]
- DFA-IIIase; Pseudarthrobacter chlorophenolicus, Paenarthrobacter ureafaciens [Yu 2018, Neubauer 2000]
- di-D-fructofuranose 1,2:2,3 dianhydride hydrolysis enzyme; Arthrobacter sp. H65-7 [Saito 2003]
- difructose anhydride III hydrolase; Pseudarthrobacter chlorophenolicus [Yu 2018]

References:
[Yu 2018] Yu, S.; Shen, H.; Cheng, Y.; Zhu, Y.; Li, X.; Mu, W. Structural and functional basis of difructose anhydride III hydrolase, which sequentially converts inulin using the same catalytic residue (2018), ACS Catal., 8, 10683-10697 .
[Neubauer 2000] Neubauer, A.; Walter, M.; Buchholz, K. Formation of inulobiose from difructoseanhydride III catalysed by a lysate from Arthrobacter ureafaciens ATCC 21124 (2000), Biocatal. Biotransform., 18, 443-455 .
[Sakurai 1997] Sakurai, H.; Yokota, A.; Sumita, Y.; Mori, Y.; Matsui, H.; Tomita, F. Metabolism of DFA III by Arthrobacter sp. H65-7 Purification and properties of a DFA III hydrolysis enzyme (DFA IIIase) (1997), Biosci. Biotechnol. Biochem., 61, 989-993 .
[Saito 2003] Saito, K.; Sumita, Y.; Nagasaka, Y.; Tomita, F.; Yokota, A. Molecular cloning of the gene encoding the di-D-fructofuranose 1,2 2,3 dianhydride hydrolysis enzyme (DFA IIIase) from Arthrobacter sp. H65-7 (2003), J. Biosci. Bioeng., 95, 538-540 .